SLC6A5 (Homo sapiens): relations recorded in HumanCyc
These relations were computed from reaction records, so a cited paper may support only one of the underlying steps.

SLC6A5 catalyses a step that follows the step catalysed by ATP1A1 [PMID 2430951, 2477373, 2559024, 2838329, 8183239, 8798450 and 15 more]; ATP1A2 [PMID 2430951, 2477373, 2559024, 2838329, 8183239, 8798450 and 15 more]; ATP1A3 [PMID 2430951, 2477373, 2559024, 2838329, 8183239, 8798450 and 15 more]; ATP1A4 [PMID 2430951, 2477373, 2559024, 2838329, 8183239, 8798450 and 15 more]; ATP1B1 [PMID 2430951, 2477373, 2559024, 2838329, 8183239, 8798450 and 15 more]; ATP1B2 [PMID 2430951, 2477373, 2559024, 2838329, 8183239, 8798450 and 15 more]; ATP1B3 [PMID 2430951, 2477373, 2559024, 2838329, 8183239, 8798450 and 15 more]; FXYD2 [PMID 2430951, 2477373, 2559024, 2838329, 8183239, 8798450 and 11 more]; NKAIN1; NKAIN2; NKAIN3; NKAIN4; SLC24A2 [PMID 9478004, 10484410, 10662833, 11294880, 12379639, 12719981 and 1 more]; SLC24A3 [PMID 9478004, 10484410, 10662833, 11294880, 12379639, 12719981 and 1 more]; SLC24A4; SLC24A5; SLC8A1; SLC8A2 [PMID 2484986, 12406570, 12719981].
SLC6A5 catalyses a step that precedes the step catalysed by ALAS1 [PMID 2095458]; ALAS2 [PMID 2095458]; ATP1A1 [PMID 2430951, 2477373, 2559024, 2838329, 8183239, 8798450 and 14 more]; ATP1A2 [PMID 2430951, 2477373, 2559024, 2838329, 8183239, 8798450 and 14 more]; ATP1A3 [PMID 2430951, 2477373, 2559024, 2838329, 8183239, 8798450 and 14 more]; ATP1A4 [PMID 2430951, 2477373, 2559024, 2838329, 8183239, 8798450 and 14 more]; ATP1B1 [PMID 2430951, 2477373, 2559024, 2838329, 8183239, 8798450 and 14 more]; ATP1B2 [PMID 2430951, 2477373, 2559024, 2838329, 8183239, 8798450 and 14 more]; ATP1B3 [PMID 2430951, 2477373, 2559024, 2838329, 8183239, 8798450 and 14 more]; BAAT [PMID 11980911, 12719981]; FXYD2 [PMID 2430951, 2477373, 2559024, 2838329, 8183239, 8798450 and 10 more]; GARS1 [PMID 8183239, 9845349, 12690580, 16751771]; GART [PMID 2147474, 2183217, 8183239, 9845349, 11381136, 16751771 and 1 more]; GATM [PMID 3800397, 8547310, 12719981]; GCAT; GLYAT; GLYATL1; GLYATL2; GNMT [PMID 8183239, 9845349, 10843803, 11810299, 12719981, 15340920 and 1 more]; GSS [PMID 447639, 7646467, 8183239, 8896573, 9845349, 10369661 and 2 more]; NKAIN1; NKAIN2; NKAIN3; NKAIN4; SHMT1 [PMID 8505317, 8611185, 9038835, 12719981].
SLC6A5 catalyses a step that precedes the step catalysed by SHMT2 [PMID 8999870]; SLC24A2 [PMID 9478004, 10484410, 10662833, 11294880, 12379639, 12719981 and 1 more]; SLC24A3 [PMID 9478004, 10484410, 10662833, 11294880, 12379639, 12719981 and 1 more]; SLC24A4; SLC24A5 [PMID 8183239, 9845349, 16751771, 18166528, 23010199, 23364476]; SLC32A1 [PMID 12719981, 12750892, 15383652]; SLC8A1; SLC8A2 [PMID 2484986, 12406570, 12719981].
SLC6A5 controls transport of the chemical glycine zwitterion [PMID 8183239, 9845349, 16751771]; sodium(1+) [PMID 8183239, 9845349, 16751771].